 (BioModels MODEL2408040003): *Exchange
Organism: an unnamed organism
85 reactions.

Boundary reactions, external, both ways: L_Methionine; Deoxyribose; Calcium; Phosphate; L_Asparagine; L_Threonine; Xanthine; Thymine; Pyridoxal; Folate; Cholesterol; Guanine; Sulfate; CO2; L_Valine; Hypoxanthine; L_Glutamate; L_Arginine; Nicotinate; H; L_Tryptophan; L_Proline; L_Glutamine; L_Cysteine; Pyridoxine; alpha D glucose; Ammonium; L_Leucine; beta D glucose; Glycine; H2O; L_Histidine; myo_Inositol; Nicotinamide; Biotin; Choline; D_Ribose; Diphosphate; R_Pantothenate; L_Aspartate; D_Alanine; Reduced_glutathione; L_Phenylalanine; Ammonia; O2; L_Ascorbate; L_Isoleucine; L_Serine; L_Lysine; biopterin.

Boundary reactions, external, leaves the system: L_Malate; L_Tyrosine; Glycerol; Acetate; Ergosterol; L_Alanine; Pyruvate; Citrate; Zymosterol; Ethanolamine; Hydrogen_sulfide; Urea; Succinate; D_Lactate; Uracil.

Boundary reactions, external, closed by default: 5_Methylthioadenosine; Adenosine; Cytidine; Inosine; Guanosine; Xanthosine; Adenine; Heme_A; Fe2; N-acetyl glucosamine; Deoxycytidine; D- xylitol; D_Mannose; alpha Linoyl CoA n C1839 12 15CoA; gamma Linoyl CoA n C1836 9 12CoA; Linoleoyl CoA n C1829 12CoA; Oleoyl CoA n C1819CoA; Palmitoyl CoA n C160CoA; Stearyl CoA n C180CoA; Tetradecanoyl CoA n C140CoA.